CA2
Organism: Homo sapiens

Complexes listed under this subunit:
- CA2 x2 [PDB; PDB:7q0c, PDB:7agn, PDB:6q3o, PDB:1fsq, PDB:5l70, PDB:6h6s, PDB:4qiy, PDB:5lvs]